glucomannan degradation locus of Chitinophaga pinensis (PUL0439)
============================================================

Experimentally studied polysaccharide utilization locus (dbCAN-PUL).
Substrate: glucomannan
Direction: degradation
Organism: Chitinophaga pinensis
Genome: NC_013132.1 , 8967770-8975641
Loci: Cpin_7180-Cpin_7183
Evidence: mass spectrometry, high performance anion exchange chromatography
PMID: 28069559
CAZyme families: GH33
Paper: Proteomic insights into mannan degradation and protein secretion by the forest floor bacterium Chitinophaga pinensis. 28069559, J Proteomics. 2017 Mar 6;156:63-74. doi: 10.1016/j.jprot.2017.01.003. Epub 2017 Jan 6.

Together with fungi, saprophytic bacteria are central to the decomposition and recycling of biomass in forest environments. The Bacteroidetes phylum is abundant in diverse habitats, and several species have been shown to be able to deconstruct a wide variety of complex carbohydrates. The genus Chitinophaga is often enriched in hotspots of plant and microbial biomass degradation. We present a proteomic assessment of the ability of Chitinophaga pinensis to grow on and degrade mannan polysaccharides, using an agarose plate-based method of protein collection to minimise contamination with exopolysaccharides and proteins from lysed cells, and to reflect the realistic setting of growth on a solid surface. We show that select Polysaccharide Utilisation Loci (PULs) are expressed in different growth conditions, and identify enzymes that may be involved in mannan degradation. By comparing proteomic and enzymatic profiles, we show evidence for the induced expression of enzymes and PULs in cells grown on mannan polysaccharides compared with cells grown on glucose. In addition, we show that the secretion of putative biomass-degrading enzymes during growth on glucose comprises a system for nutrient scavenging, which employs constitutively produced enzymes. SIGNIFICANCE OF THIS STUDY: Chitinophaga pinensis belongs to a bacterial genus which is prominent in microbial communities in agricultural and forest environments, where plant and fungal biomass is intensively degraded. Such degradation is hugely significant in the recycling of carbon in the natural environment, and the enzymes responsible are of biotechnological relevance in emerging technologies involving the deconstruction of plant cell wall material. The bacterium has a comparatively large genome, which includes many uncharacterised carbohydrate-active enzymes. We present the first proteomic assessment of the biomass-degrading machinery of this species, focusing on mannan, an abundant plant cell wall hemicellulose. Our findings include the identification of several novel enzymes, which are promising targets for future biochemical characterisation. In addition, the data indicate the expression of specific Polysaccharide Utilisation Loci, induced in the presence of different growth substrates. We also highlight how a constitutive secretion of enzymes which deconstruct microbial biomass likely forms part of a nutrient scavenging process.

Genes in order:

CPIN_RS35530, 1-1035 (-): CAZyme, GH33
CPIN_RS35535, 1142-2773 (-): transporter, TC 8.A.46.2.2
CPIN_RS35540, 2803-6429 (-): transporter, TC 1.B.14.6.2
CPIN_RS37360, 6742-7872 (-): signal transduction protein, FecR